Pathway: L-methionine biosynthesis via salvage pathway
Organism: Shigella flexneri

Class: Amino-acid biosynthesis

Sub-pathway: S-methyl-5-thio-alpha-D-ribose 1-phosphate from S-methyl-5'-thioadenosine (hydrolase route)
Step 1 of 2: 5'-methylthioadenosine/S-adenosylhomocysteine nucleosidase, gene mtnN (SF0151), UniProt P0AF15, EC 3.2.2.9
  S-adenosyl-L-homocysteine + H2O = S-(5-deoxy-D-ribos-5-yl)-L-homocysteine + adenine [RHEA:17805]
  S-methyl-5'-thioadenosine + H2O = 5-(methylsulfanyl)-D-ribose + adenine [RHEA:13617]
  5'-deoxyadenosine + H2O => 5-deoxy-D-ribose + adenine [RHEA:29859]
  Evidence for the pathway: by sequence model
